Pathway: L-homocysteine biosynthesis
Organism: Macaca fascicularis (Crab-eating macaque) (Cynomolgus monkey)

Class: Amino-acid biosynthesis

Sub-pathway: L-homocysteine from S-adenosyl-L-homocysteine
Step 1 of 1: Adenosylhomocysteinase, gene AHCY, UniProt Q4R596, EC 3.13.2.1
  S-adenosyl-L-homocysteine + H2O => L-homocysteine + adenosine [RHEA:21708]
  Cofactors: NAD(+)
  Location: Cytoplasm. Melanosome. Nucleus. Endoplasmic reticulum
